microRNA: rno-miR-92b-3p
Species: Rattus norvegicus
Database: miRTarBase
Content: experimentally tested microRNA to target interactions; genes are those of the organism named

Repressed targets with strong evidence (1):
- Cebpb (CCAAT/enhancer binding protein beta): Luciferase reporter assay, Western blot, qRT-PCR, microarray; PMID 23936298

Tested and not found to be a functional target (1):
- Nox4 (NADPH oxidase 4): Luciferase reporter assay, Microarray, qRT-PCR, Western blot; PMID 21071935
